One subsystem of e_coli_core, a genome-scale metabolic model of Escherichia coli str. K-12 substr. MG1655: 2 reactions and 3 genes.

1. Phosphate reversible transport via symport
   H+ [extracellular space] + Phosphate [extracellular space] ⇌ H+ [cytosol] + Phosphate [cytosol]
   Genes: pitB or pitA

2. Ammonia reversible transport
   Ammonium [extracellular space] ⇌ Ammonium [cytosol]
   Genes: amtB (can also be spontaneous)

Genes: pitB, pitA, amtB

Subsystem: Inorganic Ion Transport and Metabolism